stearoyl-ACP (cpd16828) in ModelSEED biochemistry

BiGG ocdcaACP

Formed in:
- NADPH + (2E)-Octadecenoyl-[acp] <=> NADP + stearoyl-ACP (rxn12922)
- stearoyl-ACP [outside] <=> stearoyl-ACP [inside] (rxn13158)
Consumed in:
- CoA + stearoyl-ACP <=> ACP + octadecanoyl-CoA (rxn12936)
- H2O + stearoyl-ACP <=> H+ + ocdca + ACP (rxn12937)